Def6: innate immunity interactions
Curated in InnateDB. Organism: Mus musculus.

Irf4 physically associates with Def6 (physical association). anti bait coimmunoprecipitation, B cell, PMID 22370718